# Monocyclic monoterpene ketone monooxygenase (Monocyclic monoterpene ketone monooxygenase, P82679), Rhodococcus erythropolis

Lipid metabolism enzyme curated in SwissLipids (SLP:000001722). Curated reactions: 6.

1. 1 NADPH + 1 H+ + 1 (1R,4R)-dihydrocarvone + 1 O2 => 1 NADP+ + 1 (4R,7R)-4-isopropenyl-7-methyloxepan-2-one + 1 H2O (RHEA:52825)
2. 1 (1S,4R)-isodihydrocarvone + 1 H+ + 1 O2 + 1 NADPH => 1 H2O + 1 NADP+ + 1 (3S,6R)-6-isopropenyl-3-methyloxepan-2-one (RHEA:52829)
3. 1 (1R,4S)-menthone + 1 NADPH + 1 H+ + 1 O2 => 1 H2O + 1 (4R,7S)-7-isopropyl-4-methyloxepan-2-one + 1 NADP+ (RHEA:32432)
4. 1 O2 + 1 (1S,4R)-1-hydroxylimonen-2-one + 1 H+ + 1 NADPH => 1 NADP+ + 1 H2O + 1 (4R,7R)-7-hydroxy-4-isopropenyl-7-methyloxepan-2-one (RHEA:53409)
5. 1 H+ + 1 NADPH + 1 O2 + 1 (1R,4S)-1-hydroxylimonen-2-one => 1 (4S,7S)-7-hydroxy-4-isopropenyl-7-methyloxepan-2-one + 1 NADP+ + 1 H2O (RHEA:53413)
6. 1 H+ + 1 O2 + 1 NADPH + 1 (1S,4R)-menthone => 1 (4S,7R)-7-isopropyl-4-methyloxepan-2-one + 1 H2O + 1 NADP+ (RHEA:54873)